# CALD1 (caldesmon 1)

Organism: Bos taurus
Source: PhosphoSitePlus regulatory sites

Modified sites with a known effect (1):
- S531 phosphorylation: QSVDKVTsPTKV___ | function: molecular association, regulation; intracellular localization | process: cytoskeletal reorganization | protein binding: MYH1 (disrupted) | PMID 12788788; 15521070

Protein type: Actin-binding
UniProt: NP_776683
